Mechanism and function of PARP and PARP inhibitors
DNA Repair Pathways in Cancer Therapy and Resistance. Lan-ya Li, et al. Front Pharmacol. 2020;11:629266. PMC7898236, F2

Mechanism and function of PARP and PARP inhibitors. The catalytic function of PARP1 is activated through binding to the SSBs site cuased by alkylating agents. Activated PARP1 undergo PARylation and recruitment of a serials of key DNA repair effectors involved in BER to repair DNA lesion. Finally, PARP1 release from DNA and regain inactive state. PARP inhibitors binds the catalytic site of PARP and impaired of the enzymatic activity of PARP which “trap” PARP1 on DNA, results in suppression of the catalytic cycle of PARP1 and BER. Trapping PARP1 on DNA lesion also collapses DNA replication fork, therefore transforming SSBs into genotoxic DSBs. This type of DNA lesion would normally induce HR for repairing damaged DNA. However, if HR-defective exist in tumor cells, including BRCA1/2 deficiency or mutation, another less effective and error-prone DSBs repair pathway NHEJ or alt-NHEJ could be utilized, which causing genomic instability, chromosomal fusions/translocations and subsequently inducing cell death. SSBs, single-strand breaks; DSB, double-strand break; BER, base excision repair; alt-NHEJ, alternative nonhomologous end joining; NHEJ, non-homologous end joining; HR, homologous recombination repair.
